# PTK2
Type: protein
Organism: Homo sapiens
Identifier: Q05397
Protein name: Focal adhesion kinase 1

Curated causal relations that act on it:
- A1/b1 integrin (complex: ITGB1, ITGA1) up-regulates the activity of PTK2 (indirect).
  Evidence (PMID 15688067; Homo sapiens): Focal adhesion kinase (FAK) is activated by growth factors and integrins during migration, and functions as a receptor-proximal regulator of cell motility. At contacts between cells and the extracellular matrix, FAK functions as an adaptor protein to recruit other focal contact proteins or their regulators, which affects the assembly or disassembly of focal contacts. Whereas it was first hypothesized that FAK might bind directly to the cytoplasmic tails of integrins, accumulated evidence supports an indirect association of FAK with integrins through binding to integrin-associated proteins such as paxillin and talin.
- A10/b1 integrin (complex: ITGA10, ITGB1) up-regulates the activity of PTK2 (indirect).
  Evidence (PMID 15688067; Homo sapiens): Focal adhesion kinase (FAK) is activated by growth factors and integrins during migration, and functions as a receptor-proximal regulator of cell motility. At contacts between cells and the extracellular matrix, FAK functions as an adaptor protein to recruit other focal contact proteins or their regulators, which affects the assembly or disassembly of focal contacts. Whereas it was first hypothesized that FAK might bind directly to the cytoplasmic tails of integrins, accumulated evidence supports an indirect association of FAK with integrins through binding to integrin-associated proteins such as paxillin and talin.
- A11/b1 integrin (complex: ITGB1, ITGA11) up-regulates the activity of PTK2 (indirect).
  Evidence (PMID 15688067; Homo sapiens): Focal adhesion kinase (FAK) is activated by growth factors and integrins during migration, and functions as a receptor-proximal regulator of cell motility. At contacts between cells and the extracellular matrix, FAK functions as an adaptor protein to recruit other focal contact proteins or their regulators, which affects the assembly or disassembly of focal contacts. Whereas it was first hypothesized that FAK might bind directly to the cytoplasmic tails of integrins, accumulated evidence supports an indirect association of FAK with integrins through binding to integrin-associated proteins such as paxillin and talin.
- A2/b1 integrin (complex: ITGB1, ITGA2) up-regulates the activity of PTK2 (indirect).
  Evidence (PMID 15688067; Homo sapiens): Focal adhesion kinase (FAK) is activated by growth factors and integrins during migration, and functions as a receptor-proximal regulator of cell motility. At contacts between cells and the extracellular matrix, FAK functions as an adaptor protein to recruit other focal contact proteins or their regulators, which affects the assembly or disassembly of focal contacts. Whereas it was first hypothesized that FAK might bind directly to the cytoplasmic tails of integrins, accumulated evidence supports an indirect association of FAK with integrins through binding to integrin-associated proteins such as paxillin and talin.
- A3/b1 integrin (complex: ITGB1, ITGA3) up-regulates the activity of PTK2 (indirect).
  Evidence (PMID 15688067; Homo sapiens): Focal adhesion kinase (FAK) is activated by growth factors and integrins during migration, and functions as a receptor-proximal regulator of cell motility. At contacts between cells and the extracellular matrix, FAK functions as an adaptor protein to recruit other focal contact proteins or their regulators, which affects the assembly or disassembly of focal contacts. Whereas it was first hypothesized that FAK might bind directly to the cytoplasmic tails of integrins, accumulated evidence supports an indirect association of FAK with integrins through binding to integrin-associated proteins such as paxillin and talin.
- A4/b1 integrin (complex: ITGB1, ITGA4) up-regulates the activity of PTK2 (indirect).
  Evidence (PMID 15688067; Homo sapiens): Focal adhesion kinase (FAK) is activated by growth factors and integrins during migration, and functions as a receptor-proximal regulator of cell motility. At contacts between cells and the extracellular matrix, FAK functions as an adaptor protein to recruit other focal contact proteins or their regulators, which affects the assembly or disassembly of focal contacts. Whereas it was first hypothesized that FAK might bind directly to the cytoplasmic tails of integrins, accumulated evidence supports an indirect association of FAK with integrins through binding to integrin-associated proteins such as paxillin and talin.
- A4/b7 integrin (complex: ITGA4, ITGB7) up-regulates the activity of PTK2 (indirect).
  Evidence (PMID 15688067; Homo sapiens): Focal adhesion kinase (FAK) is activated by growth factors and integrins during migration, and functions as a receptor-proximal regulator of cell motility. At contacts between cells and the extracellular matrix, FAK functions as an adaptor protein to recruit other focal contact proteins or their regulators, which affects the assembly or disassembly of focal contacts. Whereas it was first hypothesized that FAK might bind directly to the cytoplasmic tails of integrins, accumulated evidence supports an indirect association of FAK with integrins through binding to integrin-associated proteins such as paxillin and talin.
- A5/b1 integrin (complex: ITGB1, ITGA5) up-regulates the activity of PTK2 (indirect).
  Evidence (PMID 15688067; Homo sapiens): Focal adhesion kinase (FAK) is activated by growth factors and integrins during migration, and functions as a receptor-proximal regulator of cell motility. At contacts between cells and the extracellular matrix, FAK functions as an adaptor protein to recruit other focal contact proteins or their regulators, which affects the assembly or disassembly of focal contacts. Whereas it was first hypothesized that FAK might bind directly to the cytoplasmic tails of integrins, accumulated evidence supports an indirect association of FAK with integrins through binding to integrin-associated proteins such as paxillin and talin.
- A6/b1 integrin (complex: ITGB1, ITGA6) up-regulates the activity of PTK2 (indirect).
  Evidence (PMID 15688067; Homo sapiens): Focal adhesion kinase (FAK) is activated by growth factors and integrins during migration, and functions as a receptor-proximal regulator of cell motility. At contacts between cells and the extracellular matrix, FAK functions as an adaptor protein to recruit other focal contact proteins or their regulators, which affects the assembly or disassembly of focal contacts. Whereas it was first hypothesized that FAK might bind directly to the cytoplasmic tails of integrins, accumulated evidence supports an indirect association of FAK with integrins through binding to integrin-associated proteins such as paxillin and talin.
- A6/b4 integrin (complex: ITGB4, ITGA6) up-regulates the activity of PTK2 (indirect).
  Evidence (PMID 15688067; Homo sapiens): Focal adhesion kinase (FAK) is activated by growth factors and integrins during migration, and functions as a receptor-proximal regulator of cell motility. At contacts between cells and the extracellular matrix, FAK functions as an adaptor protein to recruit other focal contact proteins or their regulators, which affects the assembly or disassembly of focal contacts. Whereas it was first hypothesized that FAK might bind directly to the cytoplasmic tails of integrins, accumulated evidence supports an indirect association of FAK with integrins through binding to integrin-associated proteins such as paxillin and talin.
- A8/b1 integrin (complex: ITGB1, ITGA8) up-regulates the activity of PTK2 (indirect).
  Evidence (PMID 15688067; Homo sapiens): Focal adhesion kinase (FAK) is activated by growth factors and integrins during migration, and functions as a receptor-proximal regulator of cell motility. At contacts between cells and the extracellular matrix, FAK functions as an adaptor protein to recruit other focal contact proteins or their regulators, which affects the assembly or disassembly of focal contacts. Whereas it was first hypothesized that FAK might bind directly to the cytoplasmic tails of integrins, accumulated evidence supports an indirect association of FAK with integrins through binding to integrin-associated proteins such as paxillin and talin.
- A8/b1 integrin (complex: ITGB1, ITGA8) up-regulates PTK2 (indirect).
  Evidence (PMID 15721307): We previously showed that α8β1-mediated adhesion of cells to fibronectin resulted in phosphorylation of FAK   FAK can activate PI3 kinase, either directly or indirectly through Src kinase [23].
- A9/b1 integrin (complex: ITGB1, ITGA9) up-regulates the activity of PTK2 (indirect).
  Evidence (PMID 15688067; Homo sapiens): Focal adhesion kinase (FAK) is activated by growth factors and integrins during migration, and functions as a receptor-proximal regulator of cell motility. At contacts between cells and the extracellular matrix, FAK functions as an adaptor protein to recruit other focal contact proteins or their regulators, which affects the assembly or disassembly of focal contacts. Whereas it was first hypothesized that FAK might bind directly to the cytoplasmic tails of integrins, accumulated evidence supports an indirect association of FAK with integrins through binding to integrin-associated proteins such as paxillin and talin.
- AD/b2 integrin (complex: ITGB2, ITGAD) up-regulates the activity of PTK2 (indirect).
  Evidence (PMID 15688067; Homo sapiens): Focal adhesion kinase (FAK) is activated by growth factors and integrins during migration, and functions as a receptor-proximal regulator of cell motility. At contacts between cells and the extracellular matrix, FAK functions as an adaptor protein to recruit other focal contact proteins or their regulators, which affects the assembly or disassembly of focal contacts. Whereas it was first hypothesized that FAK might bind directly to the cytoplasmic tails of integrins, accumulated evidence supports an indirect association of FAK with integrins through binding to integrin-associated proteins such as paxillin and talin.
- AE/b7 integrin (complex: ITGB7, ITGAE) up-regulates the activity of PTK2 (indirect).
  Evidence (PMID 15688067; Homo sapiens): Focal adhesion kinase (FAK) is activated by growth factors and integrins during migration, and functions as a receptor-proximal regulator of cell motility. At contacts between cells and the extracellular matrix, FAK functions as an adaptor protein to recruit other focal contact proteins or their regulators, which affects the assembly or disassembly of focal contacts. Whereas it was first hypothesized that FAK might bind directly to the cytoplasmic tails of integrins, accumulated evidence supports an indirect association of FAK with integrins through binding to integrin-associated proteins such as paxillin and talin.
- AIIB/b3 integrin (complex: ITGB3, ITGA2B) up-regulates the activity of PTK2 (indirect).
  Evidence (PMID 15688067; Homo sapiens): Focal adhesion kinase (FAK) is activated by growth factors and integrins during migration, and functions as a receptor-proximal regulator of cell motility. At contacts between cells and the extracellular matrix, FAK functions as an adaptor protein to recruit other focal contact proteins or their regulators, which affects the assembly or disassembly of focal contacts. Whereas it was first hypothesized that FAK might bind directly to the cytoplasmic tails of integrins, accumulated evidence supports an indirect association of FAK with integrins through binding to integrin-associated proteins such as paxillin and talin.
- AL/b2 integrin (complex: ITGB2, ITGAL) up-regulates the activity of PTK2 (indirect).
  Evidence (PMID 15688067; Homo sapiens): Focal adhesion kinase (FAK) is activated by growth factors and integrins during migration, and functions as a receptor-proximal regulator of cell motility. At contacts between cells and the extracellular matrix, FAK functions as an adaptor protein to recruit other focal contact proteins or their regulators, which affects the assembly or disassembly of focal contacts. Whereas it was first hypothesized that FAK might bind directly to the cytoplasmic tails of integrins, accumulated evidence supports an indirect association of FAK with integrins through binding to integrin-associated proteins such as paxillin and talin.
- AM/b2 integrin (complex: ITGB2, ITGAM) up-regulates the activity of PTK2 (indirect).
  Evidence (PMID 15688067; Homo sapiens): Focal adhesion kinase (FAK) is activated by growth factors and integrins during migration, and functions as a receptor-proximal regulator of cell motility. At contacts between cells and the extracellular matrix, FAK functions as an adaptor protein to recruit other focal contact proteins or their regulators, which affects the assembly or disassembly of focal contacts. Whereas it was first hypothesized that FAK might bind directly to the cytoplasmic tails of integrins, accumulated evidence supports an indirect association of FAK with integrins through binding to integrin-associated proteins such as paxillin and talin.
- AX/b2 integrin (complex: ITGB2, ITGAX) up-regulates the activity of PTK2 (indirect).
  Evidence (PMID 15688067; Homo sapiens): Focal adhesion kinase (FAK) is activated by growth factors and integrins during migration, and functions as a receptor-proximal regulator of cell motility. At contacts between cells and the extracellular matrix, FAK functions as an adaptor protein to recruit other focal contact proteins or their regulators, which affects the assembly or disassembly of focal contacts. Whereas it was first hypothesized that FAK might bind directly to the cytoplasmic tails of integrins, accumulated evidence supports an indirect association of FAK with integrins through binding to integrin-associated proteins such as paxillin and talin.
- Av/b1 integrin (complex: ITGB1, ITGAV) up-regulates the activity of PTK2 (indirect).
  Evidence (PMID 15688067; Homo sapiens): Focal adhesion kinase (FAK) is activated by growth factors and integrins during migration, and functions as a receptor-proximal regulator of cell motility. At contacts between cells and the extracellular matrix, FAK functions as an adaptor protein to recruit other focal contact proteins or their regulators, which affects the assembly or disassembly of focal contacts. Whereas it was first hypothesized that FAK might bind directly to the cytoplasmic tails of integrins, accumulated evidence supports an indirect association of FAK with integrins through binding to integrin-associated proteins such as paxillin and talin.
- Av/b2 integrin (complex: ITGB2, ITGAV) up-regulates the activity of PTK2 (indirect).
  Evidence (PMID 15688067; Homo sapiens): Focal adhesion kinase (FAK) is activated by growth factors and integrins during migration, and functions as a receptor-proximal regulator of cell motility. At contacts between cells and the extracellular matrix, FAK functions as an adaptor protein to recruit other focal contact proteins or their regulators, which affects the assembly or disassembly of focal contacts. Whereas it was first hypothesized that FAK might bind directly to the cytoplasmic tails of integrins, accumulated evidence supports an indirect association of FAK with integrins through binding to integrin-associated proteins such as paxillin and talin.
- Av/b3 integrin (complex: ITGB3, ITGAV) up-regulates the activity of PTK2 (indirect).
  Evidence (PMID 15688067; Homo sapiens): Focal adhesion kinase (FAK) is activated by growth factors and integrins during migration, and functions as a receptor-proximal regulator of cell motility. At contacts between cells and the extracellular matrix, FAK functions as an adaptor protein to recruit other focal contact proteins or their regulators, which affects the assembly or disassembly of focal contacts. Whereas it was first hypothesized that FAK might bind directly to the cytoplasmic tails of integrins, accumulated evidence supports an indirect association of FAK with integrins through binding to integrin-associated proteins such as paxillin and talin.
- Av/b5 integrin (complex: ITGAV, ITGB5) up-regulates the activity of PTK2 (indirect).
  Evidence (PMID 15688067; Homo sapiens): Focal adhesion kinase (FAK) is activated by growth factors and integrins during migration, and functions as a receptor-proximal regulator of cell motility. At contacts between cells and the extracellular matrix, FAK functions as an adaptor protein to recruit other focal contact proteins or their regulators, which affects the assembly or disassembly of focal contacts. Whereas it was first hypothesized that FAK might bind directly to the cytoplasmic tails of integrins, accumulated evidence supports an indirect association of FAK with integrins through binding to integrin-associated proteins such as paxillin and talin.
- Av/b6 integrin (complex: ITGAV, ITGB6) up-regulates the activity of PTK2 (indirect).
  Evidence (PMID 15688067; Homo sapiens): Focal adhesion kinase (FAK) is activated by growth factors and integrins during migration, and functions as a receptor-proximal regulator of cell motility. At contacts between cells and the extracellular matrix, FAK functions as an adaptor protein to recruit other focal contact proteins or their regulators, which affects the assembly or disassembly of focal contacts. Whereas it was first hypothesized that FAK might bind directly to the cytoplasmic tails of integrins, accumulated evidence supports an indirect association of FAK with integrins through binding to integrin-associated proteins such as paxillin and talin.
- Av/b8 integrin (complex: ITGAV, ITGB8) up-regulates the activity of PTK2 (indirect).
  Evidence (PMID 15688067; Homo sapiens): Focal adhesion kinase (FAK) is activated by growth factors and integrins during migration, and functions as a receptor-proximal regulator of cell motility. At contacts between cells and the extracellular matrix, FAK functions as an adaptor protein to recruit other focal contact proteins or their regulators, which affects the assembly or disassembly of focal contacts. Whereas it was first hypothesized that FAK might bind directly to the cytoplasmic tails of integrins, accumulated evidence supports an indirect association of FAK with integrins through binding to integrin-associated proteins such as paxillin and talin.
- CADM2 (Cell adhesion molecule 2) up-regulates the activity of PTK2 (indirect).
  Evidence (PMID 29506532; Homo sapiens, HEK-293 cell): The results indicated that CADM2 […} modulates EMT process and migration ability via focal adhesion kinase (FAK) /AKT signaling pathway in HCC.
- ITGB1 (Integrin beta-1) up-regulates the activity of PTK2 (indirect).
  Evidence (PMID 15688067; Homo sapiens): Focal adhesion kinase (FAK) is activated by growth factors and integrins during migration, and functions as a receptor-proximal regulator of cell motility. At contacts between cells and the extracellular matrix, FAK functions as an adaptor protein to recruit other focal contact proteins or their regulators, which affects the assembly or disassembly of focal contacts. Whereas it was first hypothesized that FAK might bind directly to the cytoplasmic tails of integrins, accumulated evidence supports an indirect association of FAK with integrins through binding to integrin-associated proteins such as paxillin and talin.
- ITGB2 (Integrin beta-2) up-regulates the activity of PTK2 (indirect).
  Evidence (PMID 15688067; Homo sapiens): Focal adhesion kinase (FAK) is activated by growth factors and integrins during migration, and functions as a receptor-proximal regulator of cell motility. At contacts between cells and the extracellular matrix, FAK functions as an adaptor protein to recruit other focal contact proteins or their regulators, which affects the assembly or disassembly of focal contacts. Whereas it was first hypothesized that FAK might bind directly to the cytoplasmic tails of integrins, accumulated evidence supports an indirect association of FAK with integrins through binding to integrin-associated proteins such as paxillin and talin.
- ITGB3 (Integrin beta-3) up-regulates the activity of PTK2 (indirect).
  Evidence (PMID 15688067; Homo sapiens): Focal adhesion kinase (FAK) is activated by growth factors and integrins during migration, and functions as a receptor-proximal regulator of cell motility. At contacts between cells and the extracellular matrix, FAK functions as an adaptor protein to recruit other focal contact proteins or their regulators, which affects the assembly or disassembly of focal contacts. Whereas it was first hypothesized that FAK might bind directly to the cytoplasmic tails of integrins, accumulated evidence supports an indirect association of FAK with integrins through binding to integrin-associated proteins such as paxillin and talin.
- ITGB4 (Integrin beta-4) up-regulates the activity of PTK2 (indirect).
  Evidence (PMID 15688067; Homo sapiens): Focal adhesion kinase (FAK) is activated by growth factors and integrins during migration, and functions as a receptor-proximal regulator of cell motility. At contacts between cells and the extracellular matrix, FAK functions as an adaptor protein to recruit other focal contact proteins or their regulators, which affects the assembly or disassembly of focal contacts. Whereas it was first hypothesized that FAK might bind directly to the cytoplasmic tails of integrins, accumulated evidence supports an indirect association of FAK with integrins through binding to integrin-associated proteins such as paxillin and talin.
- ITGB5 (Integrin beta-5) up-regulates the activity of PTK2 (indirect).
  Evidence (PMID 15688067; Homo sapiens): Focal adhesion kinase (FAK) is activated by growth factors and integrins during migration, and functions as a receptor-proximal regulator of cell motility. At contacts between cells and the extracellular matrix, FAK functions as an adaptor protein to recruit other focal contact proteins or their regulators, which affects the assembly or disassembly of focal contacts. Whereas it was first hypothesized that FAK might bind directly to the cytoplasmic tails of integrins, accumulated evidence supports an indirect association of FAK with integrins through binding to integrin-associated proteins such as paxillin and talin.
- ITGB6 (Integrin beta-6) up-regulates the activity of PTK2 (indirect).
  Evidence (PMID 15688067; Homo sapiens): Focal adhesion kinase (FAK) is activated by growth factors and integrins during migration, and functions as a receptor-proximal regulator of cell motility. At contacts between cells and the extracellular matrix, FAK functions as an adaptor protein to recruit other focal contact proteins or their regulators, which affects the assembly or disassembly of focal contacts. Whereas it was first hypothesized that FAK might bind directly to the cytoplasmic tails of integrins, accumulated evidence supports an indirect association of FAK with integrins through binding to integrin-associated proteins such as paxillin and talin.
- ITGB7 (Integrin beta-7) up-regulates the activity of PTK2 (indirect).
  Evidence (PMID 15688067; Homo sapiens): Focal adhesion kinase (FAK) is activated by growth factors and integrins during migration, and functions as a receptor-proximal regulator of cell motility. At contacts between cells and the extracellular matrix, FAK functions as an adaptor protein to recruit other focal contact proteins or their regulators, which affects the assembly or disassembly of focal contacts. Whereas it was first hypothesized that FAK might bind directly to the cytoplasmic tails of integrins, accumulated evidence supports an indirect association of FAK with integrins through binding to integrin-associated proteins such as paxillin and talin.
- ITGB8 (Integrin beta-8) up-regulates the activity of PTK2 (indirect).
  Evidence (PMID 15688067; Homo sapiens): Focal adhesion kinase (FAK) is activated by growth factors and integrins during migration, and functions as a receptor-proximal regulator of cell motility. At contacts between cells and the extracellular matrix, FAK functions as an adaptor protein to recruit other focal contact proteins or their regulators, which affects the assembly or disassembly of focal contacts. Whereas it was first hypothesized that FAK might bind directly to the cytoplasmic tails of integrins, accumulated evidence supports an indirect association of FAK with integrins through binding to integrin-associated proteins such as paxillin and talin.
- KDR (Vascular endothelial growth factor receptor 2) up-regulates the activity of PTK2.
  Evidence (PMID 22264731; Mus musculus; VEGF pathway): Here we show that genetic or pharmacological FAK inhibition in ECs prevents VEGF-stimulated permeability downstream of VEGF receptor or Src tyrosine kinase activation in vivo. VEGF promotes tension-independent FAK activation
- ZNF503 (Zinc finger protein 503) up-regulates the activity of PTK2 (indirect).
  Evidence (PMID 25538248; Mus musculus): Zpo2-overexpressing cells demonstrated high levels of pFAK compared with the control (Fig. 6A). Additionally, Western blot analysis indicated that, in response to Zpo2 expression, both EpH4.9 and PyMT cells increase FAK activity, as demonstrated by higher levels of pFAK staining (Fig. 6B).
- DCC (Netrin receptor DCC) up-regulates the activity of PTK2 by binding.
  Evidence (PMID 29479476; Homo sapiens): The initial step of signaling inside the cell after netrin-1/DCC ligation is the binding of DCC cytoplasmic P3 motif to focal adhesion targeting (FAT) domain of focal adhesion kinase (FAK). Here we report the crystal structure of P3/FAT complex. The helical P3 peptide interacts with a helix-swapped FAT dimer in a 2:2 ratio. Dimeric FAT binding is P3-specific and stabilized by a calcium ion. We propose that netrin-1/DCC engagement creates a small cluster of P3/FAT for FAK recruitment close to the cell membrane, which exerts a concerted effect with PIP2 for FAK signaling. Axon guidance assays confirm that this DCC/FAK complex is physiologically essential for netrin-1-induced chemoattraction.
  Evidence (PMID 15494734; Homo sapiens): Here we show that different regions of the intracellular domain of DCC directly interacted with the tyrosine kinases Src and focal adhesion kinase (FAK). Netrin activated both FAK and Src and stimulated tyrosine phosphorylation of DCC. Inhibition of Src family kinases reduced DCC tyrosine phosphorylation and blocked both axon attraction and outgrowth of neurons in response to netrin. Mutation of the tyrosine phosphorylation residue in DCC abolished its function of mediating netrin-induced axon attraction. On the basis of our observations, we suggest a model in which DCC functions as a kinase-coupled receptor, and FAK and Src act immediately downstream of DCC in netrin signaling.
- MYO1E (Unconventional myosin-Ie) up-regulates the activity of PTK2 by binding.
  Evidence (PMID 28348210; Homo sapiens, melanoma cell): Myosin-1E (MYO1E), an actin-dependent molecular motor protein, directly interacts with FAK to induce Y397 autophosphorylation, which, in turn, causes changes in gene expression commonly observed in aggressive cancer.
- PTPRG (Receptor-type tyrosine-protein phosphatase gamma) up-regulates the activity of PTK2 by dephosphorylation at Tyr397 (SVSETDDyAEIIDEE), Tyr576 (RYMEDSTyYKASKGK).
  Evidence (PMID 25624455; in vitro): PTPRG activation by the P1-WD peptide affected the tyrosine phosphorylation of several signaling molecules. Data analysis identified 31 molecules whose phosphorylation was modified in a statistically significant manner (Table I). inhibition of ABL1, BMX, BTK, DAB1, ITGB1, JAK2, KDR, KIT, LIMK1, MET, PDGFRB, SHC1, and VCL correlates with tyrosine dephosphorylation. In contrast, SRC inhibition correlates with hyperphosphorylation of the inhibitory Tyr530 residue and with dephosphorylation of the activatory Tyr419. Moreover, CDK2 and CTTN inhibition correlates with a hyperphosphorylation of the inhibitory Tyr15 and Tyr470, respectively. In contrast, a subgroup of 13 proteins, including BLNK, DOK2, ERBB2, GRIN2B, INSR, PDGFRA, PRKCD, PXN, STAT1, STAT2, STAT3, STAT5A, and ZAP70, appears to be activated by PTPRG activity.
- AKT1 (RAC-alpha serine/threonine-protein kinase) up-regulates the activity of PTK2 by phosphorylation at Thr700 (MESRRQAtVSWDSGG), Ser695 (EERMRMEsRRQATVS), Ser601 (INFRRFTsASDVWMF), Ser517 (FLQVRKYsLDLASLI).
  Evidence (PMID 23264741; in vitro): Here we show that soluble growth factors enhance integrin signaling through Akt phosphorylation of FAK at Ser695 and Thr700.
  Evidence (PMID 31138602; Homo sapiens): In mouse embryonic fibroblasts, AKT1 phosphorylates S695 and T700 on FAK ( xref ) and in human colon cancer cells AKT1 phosphorylates S517, S601, and S695 on FAK ( xref , xref ). This suggests that further activation of FAK by AKT1 ( beyond that of Pten loss alone ) is required to promote FA turnover , increase tumor invasion , and ultimately elicit brain metastasis .
- AURKA (Aurora kinase A) up-regulates the activity of PTK2 by phosphorylation.
  Evidence (PMID 25501815; Homo sapiens): A schematic of regulation between these three kinases is shown in XREF_FIG, suggesting that Src was the upstream kinase regulating both FAK and AURA, whereas FAK might be downstream of AURA (as AURA phosphorylation of FAK yielded more incorporation of [32 P] gammaATP compared to FAK phosphorylation of AURA). The effect of AURA on cell migration is augmented in the presence of Src and, in return, AURA also activates FAK.
- BMX (Cytoplasmic tyrosine-protein kinase BMX) up-regulates PTK2 by phosphorylation at Tyr577 (YMEDSTYyKASKGKL).
  Evidence (PMID 23716717; Homo sapiens): Bmx phosphorylated focal adhesion kinase (fak) at tyr577 subsequent to its src-mediated phosphorylation at tyr576. Loss of bmx by rna interference or by genetic deletion in mouse embryonic fibroblasts (mefs) markedly impaired fak activity.
- CAMK2A (Calcium/calmodulin-dependent protein kinase type II subunit alpha) up-regulates PTK2 by phosphorylation at Ser843 (DVRLSRGsIDREDGS).
  Evidence (PMID 15845548; Homo sapiens): Furthermore, activated camkii directly phosphorylated the recombinant cooh-terminal region of fak at a residue equivalent to ser-843.
- CDK5 (Cyclin-dependent kinase 5) up-regulates PTK2 by phosphorylation at Ser732 (SSEGFYPsPQHMVQT).
  Evidence (PMID 12941275; Homo sapiens, neuron): Here, we show that fak phosphorylation by cdk5 at s732 is important for microtubule organization, nuclear movement, and neuronal migration. In cultured neurons, s732-phosphorylated fak is enriched along a centrosome-associated microtubule fork that abuts the nucleus. Overexpression of the nonphosphorylatable mutant fak s732a results in disorganization of the microtubule fork and impairment of nuclear movement in vitro, and neuronal positioning defects in vivo.
- CRK (Adapter molecule crk) up-regulates the activity of PTK2 by phosphorylation at Tyr397 (SVSETDDyAEIIDEE).
  Evidence (PMID 11314030; Homo sapiens, HEK-293 cell): Tyrosine phosphorylation FAK was strictly dependent upon c-Crk II expression   Crk-inducible FAK tyrosine phosphorylation was completely abrogated by co-expression with R38K Crk (lane 2), and decreased by co-expression with W170K Crk (lane 3), indicating that the SH2 domain of c-Crk is absolutely essential for this effect. In contrast, mutants in the C-terminus of Crk that include Y222F c-Crk, which abrogates the c-Abl phosphorylation site, and W276K Crk, which mutates the C-terminal SH3 domain, modestly increased FAK activation compared to wild-type c-Crk II.
- EGFR (Epidermal growth factor receptor) up-regulates PTK2 by phosphorylation at Tyr194 (ALEKKSNyEVLEKDV), Tyr5 (yLDPNLNH).
  Evidence (PMID 20802513; Homo sapiens): In this study, we demonstrate that growth factor receptors including hepatocyte growth factor receptor met, epidermal growth factor receptor, and platelet-derived growth factor receptor directly phosphorylate fak on tyr194 in the ferm domain collectively, this study provides the first example to explain how fak is activated by receptor tyrosine kinases.
- ERBB2 (Receptor tyrosine-protein kinase erbB-2) up-regulates the activity of PTK2 by phosphorylation at Tyr397 (SVSETDDyAEIIDEE).
  Evidence (PMID 27638858; Homo sapiens): HER2, EGFR, and additional RTKs directly phosphorylate FAK FERM at Y397. To further confirm the mechanism of direct FAK activation by HER2, we performed a series of GST pull-down assays with purified recombinant proteins.
- FER (Tyrosine-protein kinase Fer) up-regulates the activity of PTK2 by phosphorylation at Tyr577 (YMEDSTYyKASKGKL).
  Evidence (PMID 19339212; Homo sapiens): The Fer mediated phosphorylation of specific tyrosine residues of FAK was abolished by cotransfection of shRNA against Fer (i.e., shFer), but not by control shRNA, indicating that the phosphorylation of Tyr577, 861, or 925 of FAK in suspended cells was indeed caused by Fer.
- FGR (Tyrosine-protein kinase Fgr) up-regulates PTK2 by phosphorylation at Tyr925 (DRSNDKVyENVTGLV).
  Evidence (PMID 12387730; Homo sapiens): Phosphorylated on tyrosine residues upon activation. Phosphorylation at tyr-925 is important for interaction with grb2 and depends on the complex formation between fak and the src-kinase fgr.
- FYN (Tyrosine-protein kinase Fyn) up-regulates the activity of PTK2 by phosphorylation at Tyr397 (SVSETDDyAEIIDEE).
  Evidence (PMID 19917775; Homo sapiens): Because Fyn deletion prevented FAK phosphorylation at tyrosine residues 397 and 576 (XREF_FIG), we generated a phosphorylation mimicking mutant of FAK to test whether restoring FAK phosphorylation in the fyn -/- mouse lung could restore lung vascular permeability responses to PAR1 agonist to the level seen in WT mice. Our findings that interaction of activated FAK with p120-catenins subsequent to Fyn activation of FAK facilitates reannealing of AJ leading to reestablishment of the basal endothelial barrier suggest that the Fyn-FAK pathway plays a critical role in restoring endothelial barrier function.
- INSR (Insulin receptor) up-regulates the activity of PTK2 by phosphorylation at Tyr576 (RYMEDSTyYKASKGK), Tyr577 (YMEDSTYyKASKGKL).
  Evidence (PMID 9507031; in vitro): P125(Fak) sequence comprising amino acids 568-582, which contains tyrosines 576 and 577 of the kinase domain regulatory loop, is phosphorylated by the insulin receptor. p125(Fak) phosphorylation by the receptor results in its activation.
- MAPK7 (Mitogen-activated protein kinase 7) up-regulates the quantity of PTK2 by phosphorylation at Ser910 (KLQPQEIsPPPTANL).
  Evidence (PMID 32144580; Homo sapiens): In conclusion, our data demonstrate that ERK5 is highly expressed in lung cancer, directly regulates FAK expression and its phosphorylation at the Ser 910 site and is required for cell proliferation, F-actin polymerization and epithelial-to-mesenchymal transition, which are associated with cell migration and invasion. We found that the activation of ERK5 elevated the protein level of FAK, whereas the inactivation of ERK5 decreased the expression of FAK.
- MAPK7 (Mitogen-activated protein kinase 7) up-regulates the activity of PTK2 by phosphorylation at Tyr397 (SVSETDDyAEIIDEE).
  Evidence (PMID 33981002; Homo sapiens): Remarkably, the reduction in ERK5 expression correlated with decreased p-FAK(Tyr397) staining, consistent with the requirement of ERK5 for mediating FAK activation in vivo (Fig. 6C). We confirmed that JWG-045, a novel pharmacological inhibitor of ERK5 exhibiting significantly reduced affinity for BRD4 compared with XMD8-92 (25, 26), did not suppress FAK phosphorylation at Tyr397 in MDA-MB-231 cells (Supplementary Fig. S3B and C).
- MELK (Maternal embryonic leucine zipper kinase) up-regulates the activity of PTK2 by phosphorylation.
  Evidence (PMID 24885567; Homo sapiens): As the aforementioned results showed that MELK promotes FAK phosphorylation, and it is well known that FAK is an important regulator of cell migration and invasion, we speculated that MELK could regulate cell migration and invasion via the FAK/Paxillin pathway. Finally, knockdown of MELK decreased the phosphorylation of the FAK and paxillin, and prevented gastrin stimulated FAK and paxillin phosphorylation.
- MET (Hepatocyte growth factor receptor) up-regulates PTK2 by phosphorylation at Tyr861 (PIGNQHIyQPVGKPD), Tyr397 (SVSETDDyAEIIDEE), Tyr925 (DRSNDKVyENVTGLV), Tyr194 (ALEKKSNyEVLEKDV), Tyr576 (RYMEDSTyYKASKGK), Tyr407 (IIDEEDTyTMPSTRD), Tyr577 (YMEDSTYyKASKGKL).
  Evidence (PMID 16782899; Homo sapiens): Met-mediated fak phosphorylation could further activate fak. Indeed, we found that met phosphorylates fak at its known phosphorylation sites, including tyr-576 and tyr-577, both of which are located in the activating loop within the catalytic domain
  Evidence (PMID 16782899; Homo sapiens): Here we report that fak directly interacts with the hepatocyte growth factor receptor c-met. Phosphorylation of c-met at tyr-1349 and, to a lesser extent, tyr-1356 is required for its interaction with the band 4.1 and ezrin/radixin/moesin homology domain (ferm domain) of fak. met-fak interaction leads to fak activation and subsequent contribution to hepatocyte growth factor-induced cell motility and cell invasion.
  Evidence (PMID 20802513; Homo sapiens): In this study, we demonstrate that growth factor receptors including hepatocyte growth factor receptor met, epidermal growth factor receptor, and platelet-derived growth factor receptor directly phosphorylate fak on tyr194 in the ferm domain (band 4.1 and ezrin/radixin/moesin homology domain).
- PDGFRA (Platelet-derived growth factor receptor alpha) up-regulates the activity of PTK2 by phosphorylation at Tyr194 (ALEKKSNyEVLEKDV).
  Evidence (PMID 20802513; Homo sapiens, HeLa cell): Focal adhesion kinase (FAK) has a crucial role in integration of signals from integrins and growth factor receptors. In this study, we demonstrate that growth factor receptors including hepatocyte growth factor receptor Met, epidermal growth factor receptor, and platelet-derived growth factor receptor directly phosphorylate FAK on Tyr194 in the FERM domain (band 4.1 and ezrin/radixin/moesin homology domain). Upon binding to Met or phosphoinositides, FAK may undergo conformational changes, which renders Tyr194 accessible for phosphorylation. Substitution of Tyr194 with Phe significantly suppresses the activation of FAK by Met.
- PDGFRB (Platelet-derived growth factor receptor beta) up-regulates PTK2 by phosphorylation at Tyr5 (yLDPNLNH), Tyr194 (ALEKKSNyEVLEKDV).
  Evidence (PMID 20802513; Homo sapiens): In this study, we demonstrate that growth factor receptors including hepatocyte growth factor receptor met, epidermal growth factor receptor, and platelet-derived growth factor receptor directly phosphorylate fak on tyr194 in the ferm domain collectively, this study provides the first example to explain how fak is activated by receptor tyrosine kinases.
- PTK2 (Focal adhesion kinase 1) up-regulates PTK2 by phosphorylation at Tyr407 (IIDEEDTyTMPSTRD), Tyr397 (SVSETDDyAEIIDEE), Tyr576 (RYMEDSTyYKASKGK), Tyr577 (YMEDSTYyKASKGKL), Tyr861 (PIGNQHIyQPVGKPD).
  Evidence (PMID 15694384; Homo sapiens, kidney): Once stimulated, fak undergoes autophosphorylation at tyrosine (y) 397, followed by phosphorylation of several sites including y576/y577 which increases fak's kinase activity, as well as at y407, y861, and y925.
  Evidence (PMID 17828307; Homo sapiens): Fak y397 phosphorylation promotes src sh2 domain binding to fak, presumably leading to conformational src activation with a fak-src complex.
  Evidence (PMID 7529876; Homo sapiens): We found that maximal kinase activity of fak immune complexes requires phosphorylation of both tyrosines 576 and 577. Our results indicate that phosphorylation of fak by src (or other src family kinases) is an important step in the formation of an active signaling complex.
  Evidence (PMID 10816598; Homo sapiens): Fak autophosphorylation site, tyr397. / extracellular matrix (ecm)-induced autophosphorylation of fak on tyr397 creates a high affinity binding site for the sh2 domain of c-src, and mutation (tyr to phe) of this residue inhibits association
- PTK2B (Protein-tyrosine kinase 2-beta) up-regulates PTK2 by phosphorylation at Tyr407 (IIDEEDTyTMPSTRD).
  Evidence (PMID 16760434; Homo sapiens): Activated rock phosphorylates fak on ser732, which is essential for phosphorylation of tyr407 and for cell migration. We further show that pyk2 is activated by vegf-induced clustering of integrin v 3 and is responsible for the phosphorylation of tyr407.
- PTK6 (Protein-tyrosine kinase 6) up-regulates the activity of PTK2 by phosphorylation at Tyr861 (PIGNQHIyQPVGKPD).
  Evidence (PMID 23027128; Homo sapiens): B. PTK6 phosphorylates FAK at tyrosine residue 861. Knockdown of PTK6 in the PC3 human prostate cancer cell line disrupts FAK and AKT activation and promotes anoikis, which can be rescued by exogenous expression of FAK.
- RET (Proto-oncogene tyrosine-protein kinase receptor Ret) up-regulates PTK2 by phosphorylation at Tyr577 (YMEDSTYyKASKGKL), Tyr925 (DRSNDKVyENVTGLV), Tyr576 (RYMEDSTyYKASKGK).
  Evidence (PMID 21454698; Homo sapiens): The identification of focal adhesion kinase (fak) as a direct substrate for ret kinase revealed (i) a ret-fak transactivation mechanism consisting of direct phosphorylation of fak tyr-576/577 by ret and a reciprocal phosphorylation of ret by fak, which crucially is able to rescue the kinase-impaired ret k758m mutant and (ii) that fak binds ret via its ferm domain. Interestingly, this interaction is abolished upon ret phosphorylation, indicating that ret binding to the ferm domain of fak is a priming step for ret-fak transactivation.
  Evidence (PMID 21454698; Homo sapiens): Strikingly, when fak and ret kinases were co-incubated in the presence of atp, a marked increased in fak tyr-576/577 and tyr-925 phosphorylation was observed together with a shift in mobility of fak, indicating conversion to an activated state
- RHOA (Transforming protein RhoA) up-regulates the activity of PTK2 by phosphorylation at Tyr397 (SVSETDDyAEIIDEE).
  Evidence (PMID 12087088; Homo sapiens): Rho Activation Stimulates Phosphorylation of FAK Tyr397. These data indicate that the signaling pathway that increases FAK Tyr397 phosphorylation in FN-adherent cells is mediated by the Rho GTPase.
- RTKs (protein family: MUSK, EGFR, ERBB2, NTRK1, INSR, CSF1R, RET, IGF1R, MET, ROS1, PDGFRB, KIT, FGFR1, INSRR, PDGFRA, FLT1, EPHA1, FGFR2, ERBB3, FGFR4, FGFR3, EPHA2, EPHA3, EPHA8, EPHB2, LTK, AXL, RYK, TIE1, FLT4, KDR, FLT3, EPHB3, EPHA5, EPHB4, EPHB1, EPHA4, ROR1, ROR2, TEK, MST1R, TYRO3, DDR1, MERTK, PTK7, ERBB4, EPHA7, NTRK3, NTRK2, DDR2, AATK, LMTK2, EPHA6, ALK) up-regulates the activity of PTK2 by phosphorylation.
  Evidence (PMID 30889378; Homo sapiens): The RTKs in turn induce phosphorylation of focal adhesion kinase (FAK) or the signaling domain of the b4 integrin. These elements recruit distinct subsets of signaling enzymes and adaptors, refining the specificity of individual partner RTKs.
- SRC (Proto-oncogene tyrosine-protein kinase Src) up-regulates PTK2 by phosphorylation at Tyr861 (PIGNQHIyQPVGKPD), Tyr742 (HMVQTNHyQVSGYPG), Tyr577 (YMEDSTYyKASKGKL), Tyr407 (IIDEEDTyTMPSTRD), Tyr397 (SVSETDDyAEIIDEE), Tyr576 (RYMEDSTyYKASKGK).
  Evidence (PMID 15735019; Homo sapiens): Surprisingly, we found that expression of SrcMF or Src251 resulted in increased tyrosine phosphorylation of FAK on Tyr(407), Tyr(576), Tyr(577), and Tyr(861), which are considered to be Src kinase substrates
  Evidence (PMID 17289681; Homo sapiens, CACO-2 cell; The effect has been demonstrated using P34152-3): We propose that fak/c-src bipartite enzyme is a sensor of cytoplasmic shrinkage, and that the phosphorylation on fak tyr-861 by src and subsequent reorganization of f-actin can initiate an anti-apoptotic signaling pathway that protects cells from hyperosmotic stress.
  Evidence (PMID 17828307; Homo sapiens): Fak y397 phosphorylation promotes src sh2 domain binding to fak, presumably leading to conformational src activation with a fak-src complex.
- GDNF (Glial cell line-derived neurotrophic factor) increases the expression of PTK2 by transcriptional regulation (indirect).
  Evidence (PMID 15212950; Rattus norvegicus, neural stem cell): We characterize the network of 43 genes induced by GDNF overproduction of neuronal progenitor cells (ST14A), which mainly regulate migration and differentiation of neuronal progenitor cells.Laminin, Mpl3, Alcam, Bin1, Id1, Id2, Id3, neuregulin1, the ephrinB2-receptor, neuritin, focal adhesion kinase (FAK), Tc10, Pdpk1, clusterin, GTP-cyclooxygenase1, and follistatin are genes up-regulated by GDNF overexpression.
- CAP1 (Adenylyl cyclase-associated protein 1) down-regulates the activity of PTK2 (indirect).
  Evidence (PMID 30894654; Homo sapiens, HeLa cell): In HeLa and metastatic breast cancer cells, depletion of CAP1 leads to activation of FAK and enhanced cell adhesion
- CDK18 (Cyclin-dependent kinase 18) down-regulates the activity of PTK2 (indirect).
  Evidence (PMID 28361970; Homo sapiens, HeLa cell): PCTK3/CDK18 regulates cell migration and adhesion by negatively modulating FAK activity
- ACTN1 (Alpha-actinin-1) down-regulates the activity of PTK2 by binding.
  Evidence (PMID 16291744; Chlorocebus aethiops): Consistent with the results obtained with COS-7 cells, coexpression of wild-type α-actinin with PTP 1B in PTP 1B-null cells resulted in Src/α-actinin binding and limited the interaction between FAK and Src
- N-methyl-N-[3-[[[2-[(2-oxo-1,3-dihydroindol-5-yl)amino]-5-(trifluoromethyl)-4-pyrimidinyl]amino]methyl]-2-pyridinyl]methanesulfonamide (chemical) down-regulates PTK2 by chemical inhibition.
  Evidence (Other; Homo sapiens; Selleck)
- PF-03814735 (chemical) down-regulates PTK2 by chemical inhibition.
  Evidence (Other; Homo sapiens; Selleck)
- ACP1 (Low molecular weight phosphotyrosine protein phosphatase) down-regulates the activity of PTK2 by dephosphorylation.
  Evidence (PMID 12815062; Homo sapiens): Lymphocyte function-associated antigen-1-mediated T cell adhesion is impaired by low molecular weight phosphotyrosine phosphatase-dependent inhibition of FAK activity. 4000254={CellProcess=4107155 CellType=10000184}} Moreover, in these conditions LMW-PTP causes FAK dephosphorylation, thus preventing the activation of FAK downstream pathways.
- DUSP3 (Dual specificity protein phosphatase 3) down-regulates the activity of PTK2 by dephosphorylation.
  Evidence (PMID 28759036; Homo sapiens): Deficiency in VHR/DUSP3, a suppressor of focal adhesion kinase, reveals its role in regulating cell adhesion and migration. In vitro assays proved that recombinant VHR directly dephosphorylated FAK and paxillin.
- PTEN (Phosphatidylinositol 3,4,5-trisphosphate 3-phosphatase and dual-specificity protein phosphatase PTEN) down-regulates the activity of PTK2 by dephosphorylation at Tyr397 (SVSETDDyAEIIDEE).
  Evidence (PMID 10400703; Homo sapiens, breast cancer cell line): The tumor suppressor PTEN is a phosphatase with sequence homology to tensin. PTEN dephosphorylates phosphatidylinositol 3,4, 5-trisphosphate (PIP3) and focal adhesion kinase (FAK), and it can inhibit cell growth, invasion, migration, and focal adhesions. We investigated molecular interactions of PTEN and FAK in glioblastoma and breast cancer cells lacking PTEN. The PTEN trapping mutant D92A bound wild-type FAK, requiring FAK autophosphorylation site Tyr397
- PTPN1 (Tyrosine-protein phosphatase non-receptor type 1) down-regulates the activity of PTK2 by dephosphorylation at Tyr397 (SVSETDDyAEIIDEE).
  Evidence (PMID 16291744; Chlorocebus aethiops, COS cell): The focal adhesion kinase (FAK) is a key regulator of cell migration. Phosphorylation at Tyr-397 activates FAK  The dephosphorylation at Tyr-397 in FAK triggered by wild-type alpha-actinin and PTP 1B caused a significant increase in cell migration.
- PTPN1 (Tyrosine-protein phosphatase non-receptor type 1) down-regulates PTK2 by dephosphorylation.
  Evidence (PMID 16291744; Homo sapiens): We show that coexpression of wild-type alpha-actinin and ptp 1b causes dephosphorylation at tyr-397 in fak.
- PTPN11 (Tyrosine-protein phosphatase non-receptor type 11) down-regulates PTK2 by dephosphorylation at Tyr577 (YMEDSTYyKASKGKL).
  Evidence (PMID 16920701; Homo sapiens): Dca concomitantly and significantly increased association of tyrosine phosphatase shp2 with fak. Incubation of immunoprecipitated fak, in vitro, with glutathione-s-transferase-shp2 fusion protein resulted in tyrosine dephosphorylation of fak in a concentration-dependent manner.
- PTPN12 (Tyrosine-protein phosphatase non-receptor type 12) down-regulates the activity of PTK2 by dephosphorylation at Tyr397 (SVSETDDyAEIIDEE).
  Evidence (PMID 19595712; Mus musculus, NIH-3T3 cell): We demonstrate here that activated Ras induces tyrosine dephosphorylation and inhibition of FAK mediated by the Ras downstream Fgd1-Cdc42-PAK1-MEK-ERK signaling cascade.  PIN1 binding and prolyl isomerization of FAK cause PTP-PEST to interact with and dephosphorylate FAK Y397. Inhibition of FAK mediated by this signal relay promotes Ras-induced cell migration, invasion, and metastasis.
- PTPN12 (Tyrosine-protein phosphatase non-receptor type 12) down-regulates PTK2 by dephosphorylation.
  Evidence (PMID 11432829; Homo sapiens): This function correlated with the ability of ptp-pest to induce dephosphorylation of shc, pyk2, fak and cas, and inactivate the ras pathway.
- PTPRG (Receptor-type tyrosine-protein phosphatase gamma) down-regulates the activity of PTK2 by dephosphorylation at Tyr577 (YMEDSTYyKASKGKL), Tyr861 (PIGNQHIyQPVGKPD).
  Evidence (PMID 25624455; in vitro): PTPRG activation by the P1-WD peptide affected the tyrosine phosphorylation of several signaling molecules. Data analysis identified 31 molecules whose phosphorylation was modified in a statistically significant manner (Table I). inhibition of ABL1, BMX, BTK, DAB1, ITGB1, JAK2, KDR, KIT, LIMK1, MET, PDGFRB, SHC1, and VCL correlates with tyrosine dephosphorylation. In contrast, SRC inhibition correlates with hyperphosphorylation of the inhibitory Tyr530 residue and with dephosphorylation of the activatory Tyr419. Moreover, CDK2 and CTTN inhibition correlates with a hyperphosphorylation of the inhibitory Tyr15 and Tyr470, respectively. In contrast, a subgroup of 13 proteins, including BLNK, DOK2, ERBB2, GRIN2B, INSR, PDGFRA, PRKCD, PXN, STAT1, STAT2, STAT3, STAT5A, and ZAP70, appears to be activated by PTPRG activity.
- LRRK2 (Leucine-rich repeat serine/threonine-protein kinase 2) down-regulates the activity of PTK2 by phosphorylation at Thr474 (KFLQEALtMRQFDHP).
  Evidence (PMID 26365310; Homo sapiens): LRRK2 inhibits FAK activation in a kinase dependent manner, meaning that the G2019S gain-of-function mutation results in the excessive inhibition of FAK activation and microglial motility. Taken together, these results suggest that LRRK2 directly phosphorylate FAK at T474.
- TRIM72 (Tripartite motif-containing protein 72) destabilizes PTK2 by ubiquitination.
  Evidence (PMID 24344130; Homo sapiens): Because RING disrupted MG53 mutants (C14A and DeltaR) did not induce FAK ubiquitination and degradation, the RING domain was determined to be required for MG53 induced FAK ubiquitination.